NAA and 6-BA promote accumulation of oleanolic acid by JA regulation in Achyranthes bidentata Bl
NAA and 6-BA promote accumulation of oleanolic acid by JA regulation in Achyranthes bidentata Bl. Yanqing Liu, et al. PLoS One. 2020;15(2):e0229490. PMC7046271, F4

For each gene, the top row of squares represents the Control and the bottom row represents the NAA and 6-BA treatment. The number of squares indicates the number of differentially expressed genes with fold changes ≥ 2 or fold change ≤ 0.5 at adjusted P < 0.05. Different colors indicate genes that were down-regulated (green) or up-regulated (red) in the T group compared with the Control group. Abbreviations are as follows: AACT, acetyl-CoA acetyltransferase; MK, mevalonate kinase; DXR, 1-deoxy-D-xylulose5-phosphate reductoisomerase; CMK, 4-(cytidine-diphospho)-2-C-methyl-D-erythritol kinase; MCS, 2-C-methyl-D-erythritol-2,4- cyclodiphosphate synthase; GPPS, geranyl diphosphate synthase; GGPPS, geranylgeranyl diphosphate synthase; DDS, dammarenediol synthase; LS, lanosterol synthase; LUS, lupeol synthesis; and UGT, UDP-glycosyltransferase.
